Organism: Homo sapiens

Regulation collected from pathway and interaction resources:
- AR (Androgen receptor) regulates transcription of [this gene product] [HTRIdb; PMID 20610535]
- Binding partners, no direction known: PLAT [HPRD, SPIKE; PMID 12694198, 16189514]

Intercellular roles and location: ecm, extracellular, intracellular, secreted

Target: CLEC3B
Identifier: P05452
Protein name: Tetranectin